# Fur regulon

Organism: Hyphomonas neptunium ATCC 15444
Source: RegPrecise 3
Regulator type: Transcription factor
Regulation mode: repressor
Size: 34 genes in 8 operons
Method: comparative genomics reconstruction; positions are relative to the first gene's start codon

Regulated operons:
Operon omp4-piuC2-HNE_2118
  Sites: AATGTAAATCATTCGCAAT at -154 (score 4.5); ATTGCAAACCATTCTCAAG at -129 (score 4.8)
  omp4 (HNE_2116): TonB-dependent siderophore receptor
  piuC2 (HNE_2117): Iron-uptake factor PiuC
  HNE_2118: FMN-dependent dehydrogenase
Operon omp2
  Sites: ATTGAGAATGATAATCATT at -87 (score 4); ACTGAGAATAATTCGCAAT at -33 (score 4.7)
  omp2 (HNE_1653): TonB-dependent siderophore receptor
Operon nuoA-nuoB-nuoC-nuoD-HNE_1746-HNE_1747-nuoE-nuoF-HNE_1750-nuoG-nuoH-nuoI-nuoJ-nuoK-nuoL-nuoM-nuoN-birA-coaX-HNE_1761-mceE-HNE_1763
  Site: GTTGCGAATTAATCGCAAA at -186 (score 3.9)
  nuoA (HNE_1742): NADH ubiquinone oxidoreductase chain A (EC 1.6.5.3)
  nuoB (HNE_1743): NADH-ubiquinone oxidoreductase chain B (EC 1.6.5.3)
  nuoC (HNE_1744): NADH-ubiquinone oxidoreductase chain C (EC 1.6.5.3)
  nuoD (HNE_1745): NADH-ubiquinone oxidoreductase chain D (EC 1.6.5.3)
  HNE_1746: Steroid delta-isomerase domain protein
  HNE_1747: Lactoylglutathione lyase and related lyases
  nuoE (HNE_1748): NADH-ubiquinone oxidoreductase chain E (EC 1.6.5.3)
  nuoF (HNE_1749): NADH-ubiquinone oxidoreductase chain F (EC 1.6.5.3)
  HNE_1750: Hypothetical protein
  nuoG (HNE_1751): NADH-ubiquinone oxidoreductase chain G (EC 1.6.5.3)
  nuoH (HNE_1752): NADH-ubiquinone oxidoreductase chain H (EC 1.6.5.3)
  nuoI (HNE_1753): NADH-ubiquinone oxidoreductase chain I (EC 1.6.5.3)
  nuoJ (HNE_1754): NADH-ubiquinone oxidoreductase chain J (EC 1.6.5.3)
  nuoK (HNE_1755): NADH-ubiquinone oxidoreductase chain K (EC 1.6.5.3)
  nuoL (HNE_1756): NADH-ubiquinone oxidoreductase chain L (EC 1.6.5.3)
  nuoM (HNE_1757): NADH-ubiquinone oxidoreductase chain M (EC 1.6.5.3)
  nuoN (HNE_1758): NADH-ubiquinone oxidoreductase chain N (EC 1.6.5.3)
  birA (HNE_1759): Biotin-protein ligase (EC 6.3.4.15)
  coaX (HNE_1760): Pantothenate kinase type III, CoaX-like (EC 2.7.1.33)
  HNE_1761: Metallo-beta-lactamase family protein, RNA-specific
  mceE (HNE_1762): Methylmalonyl-CoA epimerase (EC 5.1.99.1)
  HNE_1763: Hypothetical protein
Operon omp1-COG3182
  Site: ATTGCAAATGAGTTGCAAT at -54 (score 4.8)
  omp1 (HNE_2174): TonB-dependent siderophore receptor
  COG3182 (HNE_2173): PepSY-associated TM helix domain protein
Operon piuC
  Site: TTTGAGAATGAGTTGCAGT at -68 (score 5)
  piuC (HNE_1625): Iron-uptake factor PiuC
Operon fbpA-fbpB-fbpC
  Site: CTTGCGATTCATTCTCAAA at -57 (score 4.7)
  fbpA (HNE_2693): Ferric iron ABC transporter, iron-binding protein
  fbpB (HNE_2694): Ferric iron ABC transporter, permease protein
  fbpC (HNE_2695): Ferric iron ABC transporter, ATP-binding protein
Operon HNE_3320
  Site: TTTGAAAATCATTCTCAAG at -58 (score 4.9)
  HNE_3320: Hypothetical protein
Operon bfd
  Site: ATTGACACTCATTCGCAAG at -18 (score 4.5)
  bfd (HNE_3075): Bacterioferritin-associated ferredoxin

Biological process: Iron homeostasis
Effector: Iron ion, (Fe2+)
Regulator family: FUR
Regulator locus tag: HNE_0528
Regulog: Fur - Rhodobacterales
